Reaction: Isobranched phosphatidylglycerol (MNXM18748) = 0.0003338 Diisoheptadecanoylphosphatidylglycerol (MNXM5129) + 0.0003467 Diisohexadecanoylphosphatidylglycerol (MNXM5130) + 0.0003608 Diisopentadecanoylphosphatidylglycerol (MNXM5131) + 0.0003759 Diisotetradecanoylphosphatidylglycerol (MNXM5132)
Not balanced or not checked.
Compounds:
- Isobranched phosphatidylglycerol (MNXM18748; seedM:cpd16677)
- Diisoheptadecanoylphosphatidylglycerol (MNXM5129; seedM:cpd15722)
- Diisohexadecanoylphosphatidylglycerol (MNXM5130; seedM:cpd15727)
- Diisopentadecanoylphosphatidylglycerol (MNXM5131; seedM:cpd15725)
- Diisotetradecanoylphosphatidylglycerol (MNXM5132; seedM:cpd15724)

The same reaction in each source database:
- ModelSEED: 0.0003338 Diisoheptadecanoylphosphatidylglycerol + 0.0003759 Diisotetradecanoylphosphatidylglycerol + 0.0003608 Diisopentadecanoylphosphatidylglycerol + 0.0003467 Diisohexadecanoylphosphatidylglycerol = Isobranched phosphatidylglycerol

Names: Isobranched phosphatidylglycerol synthesis

Source identifiers: ModelSEED rxn12469
MetaNetX MNXR144800
